MNXR149923: 6-Deoxocathasterone:brassinosteroid C23alpha-hydroxylase

Reaction: 6-deoxycathasterone + O2 = 6-deoxoteasterone + H2O
Not balanced or not checked.
EC numbers: 1.14.-.-

The same reaction in each source database:
- ModelSEED rxn07281 (6-Deoxocathasterone:brassinosteroid C23alpha-hydroxylase; R07448): O2 + 2 H+ + 6-Deoxocathasterone = H2O + 6-Deoxoteasterone
- ModelSEED rxn32218 (6-Deoxocathasterone:brassinosteroid C23alpha-hydroxylase; rxn1282_g): O2 + 2 H+ + 6-Deoxocathasterone = H2O + 6-Deoxoteasterone
- ModelSEED rxn32219 (6-Deoxocathasterone:brassinosteroid C23alpha-hydroxylase; rxn1282_r): O2 + 2 H+ + 6-Deoxocathasterone = H2O + 6-Deoxoteasterone
